Blood Glucose (part 3 of 11)
Rattus norvegicus, Comparative Toxicogenomics Database, MeSH D001786

- [dan-shen root extract co-treated with Andrographis paniculata extract] inhibits the reaction [[Oxygen deficiency co-treated with Blood Glucose deficiency co-treated with Particulate Matter] results in decreased expression of DHX58 mRNA] (PMID 33729688)
- [Oxygen deficiency co-treated with Blood Glucose deficiency co-treated with Particulate Matter] results in decreased expression of DHX58 mRNA (PMID 33729688)
- [dan-shen root extract co-treated with Andrographis paniculata extract] inhibits the reaction [[Oxygen deficiency co-treated with Blood Glucose deficiency co-treated with Particulate Matter] results in decreased expression of DIAPH3 mRNA] (PMID 33729688)
- [Oxygen deficiency co-treated with Blood Glucose deficiency co-treated with Particulate Matter] results in decreased expression of DIAPH3 mRNA (PMID 33729688)
- [Oxygen deficiency co-treated with Blood Glucose deficiency co-treated with Particulate Matter] results in decreased expression of DKK3 mRNA (PMID 33729688)
- [Oxygen deficiency co-treated with Blood Glucose deficiency co-treated with Particulate Matter] results in decreased expression of DLG2 mRNA (PMID 33729688)
- [dan-shen root extract co-treated with Andrographis paniculata extract] inhibits the reaction [[Oxygen deficiency co-treated with Blood Glucose deficiency co-treated with Particulate Matter] results in decreased expression of DLGAP5 mRNA] (PMID 33729688)
- [Oxygen deficiency co-treated with Blood Glucose deficiency co-treated with Particulate Matter] results in decreased expression of DLGAP5 mRNA (PMID 33729688)
- [Oxygen deficiency co-treated with Blood Glucose deficiency co-treated with Particulate Matter] results in decreased expression of DNER mRNA (PMID 33729688)
- [[Oxygen deficiency co-treated with Blood Glucose deficiency] results in increased susceptibility to 6-(5-((cyclopropylamino)carbonyl)-3-fluoro-2-methylphenyl)-N-(2,2-dimethylprpyl)-3-pyridinecarboxamide] which results in decreased expression of DNM1L protein (PMID 26116440)
- [[Oxygen deficiency co-treated with Blood Glucose deficiency] results in increased susceptibility to SB 239063] which results in decreased expression of DNM1L protein (PMID 26116440)
- [Oxygen deficiency co-treated with Blood Glucose deficiency co-treated with Particulate Matter] results in increased expression of DRD1 mRNA (PMID 33729688)
- [dan-shen root extract co-treated with Andrographis paniculata extract] inhibits the reaction [[Oxygen deficiency co-treated with Blood Glucose deficiency co-treated with Particulate Matter] results in decreased expression of DTX3L mRNA] (PMID 33729688)
- [Oxygen deficiency co-treated with Blood Glucose deficiency co-treated with Particulate Matter] results in decreased expression of DTX3L mRNA (PMID 33729688)
- [Oxygen deficiency co-treated with Blood Glucose deficiency co-treated with Particulate Matter] results in increased expression of DUSP6 mRNA (PMID 33729688)
- [Oxygen deficiency co-treated with Blood Glucose deficiency co-treated with Particulate Matter] results in increased expression of ECEL1 mRNA (PMID 33729688)
- [Oxygen deficiency co-treated with Blood Glucose deficiency co-treated with Particulate Matter] results in decreased expression of ECM2 mRNA (PMID 33729688)
- [Oxygen deficiency co-treated with Blood Glucose deficiency co-treated with Particulate Matter] results in increased expression of EDIL3 mRNA (PMID 33729688)
- [Oxygen deficiency co-treated with Blood Glucose deficiency co-treated with Particulate Matter] results in increased expression of EDNRA mRNA (PMID 33729688)
- [Oxygen deficiency co-treated with Blood Glucose deficiency co-treated with Particulate Matter] results in increased expression of EDNRB mRNA (PMID 33729688)
- [Oxygen deficiency co-treated with Blood Glucose deficiency co-treated with Particulate Matter] results in increased expression of EFHD2 mRNA (PMID 33729688)
- [Oxygen deficiency co-treated with Blood Glucose deficiency co-treated with Particulate Matter] results in decreased expression of EFNB3 mRNA (PMID 33729688)
- [dan-shen root extract co-treated with Andrographis paniculata extract] inhibits the reaction [[Oxygen deficiency co-treated with Blood Glucose deficiency co-treated with Particulate Matter] results in decreased expression of EGFL6 mRNA] (PMID 33729688)
- [Oxygen deficiency co-treated with Blood Glucose deficiency co-treated with Particulate Matter] results in decreased expression of EGFL6 mRNA (PMID 33729688)
- [Oxygen deficiency co-treated with Blood Glucose deficiency co-treated with Particulate Matter] results in increased expression of EGR2 mRNA (PMID 33729688)
- [Oxygen deficiency co-treated with Blood Glucose deficiency co-treated with Particulate Matter] results in increased expression of EIF1A mRNA (PMID 33729688)
- [dan-shen root extract co-treated with Andrographis paniculata extract] inhibits the reaction [[Oxygen deficiency co-treated with Blood Glucose deficiency co-treated with Particulate Matter] results in decreased expression of EIF2AK2 mRNA] (PMID 33729688)
- [Oxygen deficiency co-treated with Blood Glucose deficiency co-treated with Particulate Matter] results in decreased expression of EIF2AK2 mRNA (PMID 33729688)
- Ethanol promotes the reaction [[[Oxygen deficiency co-treated with Blood Glucose deficiency] co-treated with [Oxygen co-treated with Blood Glucose]] results in increased phosphorylation of EIF2AK3 protein] (PMID 26747958)
- Hemin inhibits the reaction [[[[Oxygen deficiency co-treated with Blood Glucose deficiency] co-treated with [Oxygen co-treated with Blood Glucose]] co-treated with Ethanol] results in increased phosphorylation of EIF2AK3 protein] (PMID 26747958)
- Hemin inhibits the reaction [[[Oxygen deficiency co-treated with Blood Glucose deficiency] co-treated with [Oxygen co-treated with Blood Glucose]] results in increased phosphorylation of EIF2AK3 protein] (PMID 26747958)
- [[[Oxygen deficiency co-treated with Blood Glucose deficiency] co-treated with [Oxygen co-treated with Blood Glucose]] co-treated with Ethanol] results in increased phosphorylation of EIF2AK3 protein (PMID 26747958)
- [[Oxygen deficiency co-treated with Blood Glucose deficiency] co-treated with [Oxygen co-treated with Blood Glucose]] results in increased phosphorylation of EIF2AK3 protein (PMID 26747958)
- zinc protoporphyrin promotes the reaction [[[[Oxygen deficiency co-treated with Blood Glucose deficiency] co-treated with [Oxygen co-treated with Blood Glucose]] co-treated with Ethanol] results in increased phosphorylation of EIF2AK3 protein] (PMID 26747958)
- zinc protoporphyrin promotes the reaction [[[Oxygen deficiency co-treated with Blood Glucose deficiency] co-treated with [Oxygen co-treated with Blood Glucose]] results in increased phosphorylation of EIF2AK3 protein] (PMID 26747958)
- [Oxygen deficiency co-treated with Blood Glucose deficiency co-treated with Particulate Matter] results in increased expression of ELANE mRNA (PMID 33729688)
- [Oxygen deficiency co-treated with Blood Glucose deficiency co-treated with Particulate Matter] results in increased expression of ELAVL4 mRNA (PMID 33729688)
- [Oxygen deficiency co-treated with Blood Glucose deficiency co-treated with Particulate Matter] results in increased expression of EMB mRNA (PMID 33729688)
- [dan-shen root extract co-treated with Andrographis paniculata extract] inhibits the reaction [[Oxygen deficiency co-treated with Blood Glucose deficiency co-treated with Particulate Matter] results in decreased expression of EME1 mRNA] (PMID 33729688)
- [Oxygen deficiency co-treated with Blood Glucose deficiency co-treated with Particulate Matter] results in decreased expression of EME1 mRNA (PMID 33729688)
- [Oxygen deficiency co-treated with Blood Glucose deficiency co-treated with Particulate Matter] results in increased expression of EMP1 mRNA (PMID 33729688)
- [Oxygen deficiency co-treated with Blood Glucose deficiency co-treated with Particulate Matter] results in increased expression of ENO2 mRNA (PMID 33729688)
- [Oxygen deficiency co-treated with Blood Glucose deficiency co-treated with Particulate Matter] results in increased expression of ENPP3 mRNA (PMID 33729688)
- [Oxygen deficiency co-treated with Blood Glucose deficiency co-treated with Particulate Matter] results in increased expression of ENTPD7 mRNA (PMID 33729688)
- [Oxygen deficiency co-treated with Blood Glucose deficiency co-treated with Particulate Matter] results in increased expression of EPCAM mRNA (PMID 33729688)
- [dan-shen root extract co-treated with Andrographis paniculata extract] inhibits the reaction [[Oxygen deficiency co-treated with Blood Glucose deficiency co-treated with Particulate Matter] results in decreased expression of EPHX1 mRNA] (PMID 33729688)
- [Oxygen deficiency co-treated with Blood Glucose deficiency co-treated with Particulate Matter] results in decreased expression of EPHX1 mRNA (PMID 33729688)
- [Oxygen deficiency co-treated with Blood Glucose deficiency co-treated with Particulate Matter] results in decreased expression of EPHX2 mRNA (PMID 33729688)
- [dan-shen root extract co-treated with Andrographis paniculata extract] inhibits the reaction [[Oxygen deficiency co-treated with Blood Glucose deficiency co-treated with Particulate Matter] results in decreased expression of EPSTI1 mRNA] (PMID 33729688)
- [Oxygen deficiency co-treated with Blood Glucose deficiency co-treated with Particulate Matter] results in decreased expression of EPSTI1 mRNA (PMID 33729688)
- [Oxygen deficiency co-treated with Blood Glucose deficiency co-treated with Particulate Matter] results in increased expression of ERCC1 mRNA (PMID 33729688)
- [Oxygen deficiency co-treated with Blood Glucose deficiency co-treated with Particulate Matter] results in increased expression of EREG mRNA (PMID 33729688)
- [Oxygen deficiency co-treated with Blood Glucose deficiency co-treated with Particulate Matter] results in increased expression of ERO1A mRNA (PMID 33729688)
- [Oxygen deficiency co-treated with Blood Glucose deficiency co-treated with Particulate Matter] results in increased expression of ERP27 mRNA (PMID 33729688)
- [Oxygen deficiency co-treated with Blood Glucose deficiency co-treated with Particulate Matter] results in increased expression of ERRFI1 mRNA (PMID 33729688)
- [Oxygen deficiency co-treated with Blood Glucose deficiency co-treated with Particulate Matter] results in increased expression of ESYT2 mRNA (PMID 33729688)
- [Oxygen deficiency co-treated with Blood Glucose deficiency co-treated with Particulate Matter] results in decreased expression of F10 mRNA (PMID 33729688)
- [Oxygen deficiency co-treated with Blood Glucose deficiency co-treated with Particulate Matter] results in increased expression of F13A1 mRNA (PMID 33729688)
- [Oxygen deficiency co-treated with Blood Glucose deficiency co-treated with Particulate Matter] results in increased expression of F2RL2 mRNA (PMID 33729688)
- [Oxygen deficiency co-treated with Blood Glucose deficiency co-treated with Particulate Matter] results in increased expression of FAM105A mRNA (PMID 33729688)
- [dan-shen root extract co-treated with Andrographis paniculata extract] inhibits the reaction [[Oxygen deficiency co-treated with Blood Glucose deficiency co-treated with Particulate Matter] results in decreased expression of FAM111A mRNA] (PMID 33729688)
- [Oxygen deficiency co-treated with Blood Glucose deficiency co-treated with Particulate Matter] results in decreased expression of FAM111A mRNA (PMID 33729688)
- [Oxygen deficiency co-treated with Blood Glucose deficiency co-treated with Particulate Matter] results in increased expression of FAM129B mRNA (PMID 33729688)
- [Oxygen deficiency co-treated with Blood Glucose deficiency co-treated with Particulate Matter] results in increased expression of FAM167A mRNA (PMID 33729688)
- [Oxygen deficiency co-treated with Blood Glucose deficiency co-treated with Particulate Matter] results in decreased expression of FAM184B mRNA (PMID 33729688)
- [Oxygen deficiency co-treated with Blood Glucose deficiency co-treated with Particulate Matter] results in decreased expression of FAM81A mRNA (PMID 33729688)
- [Oxygen deficiency co-treated with Blood Glucose deficiency co-treated with Particulate Matter] results in decreased expression of FBLN1 mRNA (PMID 33729688)
- [Oxygen deficiency co-treated with Blood Glucose deficiency co-treated with Particulate Matter] results in decreased expression of FBXO32 mRNA (PMID 33729688)
- [dan-shen root extract co-treated with Andrographis paniculata extract] inhibits the reaction [[Oxygen deficiency co-treated with Blood Glucose deficiency co-treated with Particulate Matter] results in decreased expression of FBXO39 mRNA] (PMID 33729688)
- [Oxygen deficiency co-treated with Blood Glucose deficiency co-treated with Particulate Matter] results in decreased expression of FBXO39 mRNA (PMID 33729688)
- [dan-shen root extract co-treated with Andrographis paniculata extract] inhibits the reaction [[Oxygen deficiency co-treated with Blood Glucose deficiency co-treated with Particulate Matter] results in decreased expression of FBXW10 mRNA] (PMID 33729688)
- [Oxygen deficiency co-treated with Blood Glucose deficiency co-treated with Particulate Matter] results in decreased expression of FBXW10 mRNA (PMID 33729688)
- [Oxygen deficiency co-treated with Blood Glucose deficiency co-treated with Particulate Matter] results in increased expression of FCAR mRNA (PMID 33729688)
- [Oxygen deficiency co-treated with Blood Glucose deficiency co-treated with Particulate Matter] results in increased expression of FCGR2B mRNA (PMID 33729688)
- [dan-shen root extract co-treated with Andrographis paniculata extract] inhibits the reaction [[Oxygen deficiency co-treated with Blood Glucose deficiency co-treated with Particulate Matter] results in decreased expression of FCGR3A mRNA] (PMID 33729688)
- [Oxygen deficiency co-treated with Blood Glucose deficiency co-treated with Particulate Matter] results in decreased expression of FCGR3A mRNA (PMID 33729688)
- [dan-shen root extract co-treated with Andrographis paniculata extract] inhibits the reaction [[Oxygen deficiency co-treated with Blood Glucose deficiency co-treated with Particulate Matter] results in decreased expression of FCRL2 mRNA] (PMID 33729688)
- [Oxygen deficiency co-treated with Blood Glucose deficiency co-treated with Particulate Matter] results in decreased expression of FCRL2 mRNA (PMID 33729688)
- [Oxygen deficiency co-treated with Blood Glucose deficiency co-treated with Particulate Matter] results in increased expression of FERMT3 mRNA (PMID 33729688)
- [Oxygen deficiency co-treated with Blood Glucose deficiency co-treated with Particulate Matter] results in increased expression of FETUB mRNA (PMID 33729688)
- [Oxygen deficiency co-treated with Blood Glucose deficiency co-treated with Particulate Matter] results in increased expression of FFAR2 mRNA (PMID 33729688)
- [Oxygen deficiency co-treated with Blood Glucose deficiency co-treated with Particulate Matter] results in increased expression of FGD3 mRNA (PMID 33729688)
- [Oxygen deficiency co-treated with Blood Glucose deficiency co-treated with Particulate Matter] results in decreased expression of FGF11 mRNA (PMID 33729688)
- [Oxygen deficiency co-treated with Blood Glucose deficiency co-treated with Particulate Matter] results in decreased expression of FGF12 mRNA (PMID 33729688)
- [Oxygen deficiency co-treated with Blood Glucose deficiency co-treated with Particulate Matter] results in increased expression of FGF23 mRNA (PMID 33729688)
- [Oxygen deficiency co-treated with Blood Glucose deficiency co-treated with Particulate Matter] results in increased expression of FGL2 mRNA (PMID 33729688)
- [Oxygen deficiency co-treated with Blood Glucose deficiency co-treated with Particulate Matter] results in increased expression of FGR mRNA (PMID 33729688)
- [Oxygen deficiency co-treated with Blood Glucose deficiency co-treated with Particulate Matter] results in increased expression of FHAD1 mRNA (PMID 33729688)
- [Oxygen deficiency co-treated with Blood Glucose deficiency co-treated with Particulate Matter] results in increased expression of FHL1 mRNA (PMID 33729688)
- [Oxygen deficiency co-treated with Blood Glucose deficiency co-treated with Particulate Matter] results in decreased expression of FHOD3 mRNA (PMID 33729688)
- [Oxygen deficiency co-treated with Blood Glucose deficiency co-treated with Particulate Matter] results in increased expression of FJX1 mRNA (PMID 33729688)
- [Oxygen deficiency co-treated with Blood Glucose deficiency co-treated with Particulate Matter] results in increased expression of FLNC mRNA (PMID 33729688)
- [Oxygen deficiency co-treated with Blood Glucose deficiency co-treated with Particulate Matter] results in increased expression of FLRT1 mRNA (PMID 33729688)
- [Oxygen deficiency co-treated with Blood Glucose deficiency co-treated with Particulate Matter] results in increased expression of FN1 mRNA (PMID 33729688)
- [Oxygen deficiency co-treated with Blood Glucose deficiency] results in increased expression of FN1 protein (PMID 34355838)
- [Oxygen deficiency co-treated with Blood Glucose deficiency co-treated with Particulate Matter] results in decreased expression of FNDC1 mRNA (PMID 33729688)
- [Oxygen deficiency co-treated with Blood Glucose deficiency co-treated with Particulate Matter] results in increased expression of FOSB mRNA (PMID 33729688)
- [Oxygen deficiency co-treated with Blood Glucose deficiency co-treated with Particulate Matter] results in increased expression of FOSL1 mRNA (PMID 33729688)
- [Oxygen deficiency co-treated with Blood Glucose deficiency co-treated with Particulate Matter] results in increased expression of FOSL2 mRNA (PMID 33729688)
- [dan-shen root extract co-treated with Andrographis paniculata extract] inhibits the reaction [[Oxygen deficiency co-treated with Blood Glucose deficiency co-treated with Particulate Matter] results in decreased expression of FOXM1 mRNA] (PMID 33729688)
- [Oxygen deficiency co-treated with Blood Glucose deficiency co-treated with Particulate Matter] results in decreased expression of FOXM1 mRNA (PMID 33729688)
- [Oxygen deficiency co-treated with Blood Glucose deficiency co-treated with Particulate Matter] results in increased expression of FRMD3 mRNA (PMID 33729688)
- [Oxygen deficiency co-treated with Blood Glucose deficiency co-treated with Particulate Matter] results in increased expression of FST mRNA (PMID 33729688)
- [Oxygen deficiency co-treated with Blood Glucose deficiency co-treated with Particulate Matter] results in increased expression of FSTL3 mRNA (PMID 33729688)
- [Benzene results in increased activity of G6PC1 protein] which results in increased abundance of Blood Glucose (PMID 26056850)
- [dan-shen root extract co-treated with Andrographis paniculata extract] inhibits the reaction [[Oxygen deficiency co-treated with Blood Glucose deficiency co-treated with Particulate Matter] results in decreased expression of GABRB2 mRNA] (PMID 33729688)
- [Oxygen deficiency co-treated with Blood Glucose deficiency co-treated with Particulate Matter] results in decreased expression of GABRB2 mRNA (PMID 33729688)
- [Oxygen deficiency co-treated with Blood Glucose deficiency co-treated with Particulate Matter] results in increased expression of GADD45G mRNA (PMID 33729688)
- [Oxygen deficiency co-treated with Blood Glucose deficiency co-treated with Particulate Matter] results in increased expression of GALNT14 mRNA (PMID 33729688)
- [Oxygen deficiency co-treated with Blood Glucose deficiency co-treated with Particulate Matter] results in increased expression of GALNT3 mRNA (PMID 33729688)
- [Blood Glucose deficiency co-treated with Oxygen deficiency] results in increased expression of GAP43 protein (PMID 27693381)
- [Oxygen deficiency co-treated with Blood Glucose deficiency co-treated with Particulate Matter] results in increased expression of GAR1 mRNA (PMID 33729688)
- [dan-shen root extract co-treated with Andrographis paniculata extract] inhibits the reaction [[Oxygen deficiency co-treated with Blood Glucose deficiency co-treated with Particulate Matter] results in decreased expression of GBP2 mRNA] (PMID 33729688)
- [Oxygen deficiency co-treated with Blood Glucose deficiency co-treated with Particulate Matter] results in decreased expression of GBP2 mRNA (PMID 33729688)
- [Oxygen deficiency co-treated with Blood Glucose deficiency co-treated with Particulate Matter] results in decreased expression of GBP3 mRNA (PMID 33729688)
- [dan-shen root extract co-treated with Andrographis paniculata extract] inhibits the reaction [[Oxygen deficiency co-treated with Blood Glucose deficiency co-treated with Particulate Matter] results in decreased expression of GBP4 mRNA] (PMID 33729688)
- [Oxygen deficiency co-treated with Blood Glucose deficiency co-treated with Particulate Matter] results in decreased expression of GBP4 mRNA (PMID 33729688)
- [dan-shen root extract co-treated with Andrographis paniculata extract] inhibits the reaction [[Oxygen deficiency co-treated with Blood Glucose deficiency co-treated with Particulate Matter] results in decreased expression of GBP5 mRNA] (PMID 33729688)
- [Oxygen deficiency co-treated with Blood Glucose deficiency co-treated with Particulate Matter] results in decreased expression of GBP5 mRNA (PMID 33729688)
- [Oxygen deficiency co-treated with Blood Glucose deficiency co-treated with Particulate Matter] results in decreased expression of GBP6 mRNA (PMID 33729688)
- [dan-shen root extract co-treated with Andrographis paniculata extract] inhibits the reaction [[Oxygen deficiency co-treated with Blood Glucose deficiency co-treated with Particulate Matter] results in decreased expression of GBP7 mRNA] (PMID 33729688)
- [Oxygen deficiency co-treated with Blood Glucose deficiency co-treated with Particulate Matter] results in decreased expression of GBP7 mRNA (PMID 33729688)
- [Oxygen deficiency co-treated with Blood Glucose deficiency co-treated with Particulate Matter] results in increased expression of GDF15 mRNA (PMID 33729688)
- [Oxygen deficiency co-treated with Blood Glucose deficiency co-treated with Particulate Matter] results in increased expression of GDF6 mRNA (PMID 33729688)
- [Oxygen deficiency co-treated with Blood Glucose deficiency] results in increased expression of GFAP protein (PMID 25727173)
- Resveratrol inhibits the reaction [[Oxygen deficiency co-treated with Blood Glucose deficiency] results in increased expression of GFAP protein] (PMID 25727173)
- [Oxygen deficiency co-treated with Blood Glucose deficiency co-treated with Particulate Matter] results in increased expression of GJB2 mRNA (PMID 33729688)
- [Oxygen deficiency co-treated with Blood Glucose deficiency co-treated with Particulate Matter] results in increased expression of GLIPR1 mRNA (PMID 33729688)
- [Oxygen deficiency co-treated with Blood Glucose deficiency co-treated with Particulate Matter] results in increased expression of GLRX mRNA (PMID 33729688)
- [Oxygen deficiency co-treated with Blood Glucose deficiency co-treated with Particulate Matter] results in increased expression of GMFG mRNA (PMID 33729688)
- [Oxygen deficiency co-treated with Blood Glucose deficiency co-treated with Particulate Matter] results in increased expression of GNG12 mRNA (PMID 33729688)
- [Oxygen deficiency co-treated with Blood Glucose deficiency co-treated with Particulate Matter] results in decreased expression of GPR155 mRNA (PMID 33729688)
- [Oxygen deficiency co-treated with Blood Glucose deficiency co-treated with Particulate Matter] results in decreased expression of GPR157 mRNA (PMID 33729688)
- [Oxygen deficiency co-treated with Blood Glucose deficiency co-treated with Particulate Matter] results in increased expression of GPRC5A mRNA (PMID 33729688)
- [Oxygen deficiency co-treated with Blood Glucose deficiency co-treated with Particulate Matter] results in decreased expression of GPRIN3 mRNA (PMID 33729688)
- [Oxygen deficiency co-treated with Blood Glucose deficiency co-treated with Particulate Matter] results in increased expression of GPSM3 mRNA (PMID 33729688)
- [Oxygen deficiency co-treated with Blood Glucose deficiency co-treated with Particulate Matter] results in increased expression of GREM1 mRNA (PMID 33729688)
- [Oxygen deficiency co-treated with Blood Glucose deficiency] results in decreased phosphorylation of GSK3B protein (PMID 24058562)
- [[Oxygen deficiency co-treated with Blood Glucose deficiency] results in increased susceptibility to SB 239063] which results in increased phosphorylation of GSK3B protein (PMID 26116440)
- sodium bisulfide inhibits the reaction [[Oxygen deficiency co-treated with Blood Glucose deficiency] results in decreased phosphorylation of GSK3B protein] (PMID 24058562)
- [Oxygen deficiency co-treated with Blood Glucose deficiency co-treated with Particulate Matter] results in decreased expression of GVIN1 mRNA (PMID 33729688)
- [Oxygen deficiency co-treated with Blood Glucose deficiency co-treated with Particulate Matter] results in increased expression of HAMP mRNA (PMID 33729688)
- [Oxygen deficiency co-treated with Blood Glucose deficiency co-treated with Particulate Matter] results in increased expression of HAS1 mRNA (PMID 33729688)
- [Oxygen deficiency co-treated with Blood Glucose deficiency co-treated with Particulate Matter] results in increased expression of HAVCR2 mRNA (PMID 33729688)
- [Oxygen deficiency co-treated with Blood Glucose deficiency co-treated with Particulate Matter] results in increased expression of HBEGF mRNA (PMID 33729688)
- [Oxygen deficiency co-treated with Blood Glucose deficiency co-treated with Particulate Matter] results in increased expression of HCAR2 mRNA (PMID 33729688)
- [Oxygen deficiency co-treated with Blood Glucose deficiency co-treated with Particulate Matter] results in decreased expression of HCN2 mRNA (PMID 33729688)
- [Oxygen deficiency co-treated with Blood Glucose deficiency co-treated with Particulate Matter] results in increased expression of HCRTR1 mRNA (PMID 33729688)
- [Oxygen deficiency co-treated with Blood Glucose deficiency co-treated with Particulate Matter] results in increased expression of HELLS mRNA (PMID 33729688)
- [Oxygen deficiency co-treated with Blood Glucose deficiency co-treated with Particulate Matter] results in decreased expression of HELZ2 mRNA (PMID 33729688)
- [dan-shen root extract co-treated with Andrographis paniculata extract] inhibits the reaction [[Oxygen deficiency co-treated with Blood Glucose deficiency co-treated with Particulate Matter] results in decreased expression of HERC6 mRNA] (PMID 33729688)
- [Oxygen deficiency co-treated with Blood Glucose deficiency co-treated with Particulate Matter] results in decreased expression of HERC6 mRNA (PMID 33729688)
- [Oxygen deficiency co-treated with Blood Glucose deficiency co-treated with Particulate Matter] results in increased expression of HES2 mRNA (PMID 33729688)
- [Oxygen deficiency co-treated with Blood Glucose deficiency co-treated with Particulate Matter] results in increased expression of HILPDA mRNA (PMID 33729688)
- [Oxygen deficiency co-treated with Blood Glucose deficiency co-treated with Particulate Matter] results in decreased expression of HJV mRNA (PMID 33729688)
- 5,10,15,20-tetrakis(4-sulfonatophenyl)porphyrinato iron(III) chloride inhibits the reaction [[Oxygen deficiency co-treated with Blood Glucose deficiency] results in increased expression of HMGB1 protein] (PMID 21113057)
- manganese(III)-tetrakis(4-benzoic acid)porphyrin inhibits the reaction [[Oxygen deficiency co-treated with Blood Glucose deficiency] results in increased expression of HMGB1 protein] (PMID 21113057)
- [Oxygen deficiency co-treated with Blood Glucose deficiency] results in increased expression of HMGB1 protein (PMID 21113057)
- [dan-shen root extract co-treated with Andrographis paniculata extract] inhibits the reaction [[Oxygen deficiency co-treated with Blood Glucose deficiency co-treated with Particulate Matter] results in decreased expression of HMMR mRNA] (PMID 33729688)
- [Oxygen deficiency co-treated with Blood Glucose deficiency co-treated with Particulate Matter] results in decreased expression of HMMR mRNA (PMID 33729688)
- [Antagomirs results in decreased expression of MIR30C1 mRNA] inhibits the reaction [[[Oxygen deficiency co-treated with Blood Glucose deficiency] co-treated with [Oxygen co-treated with Blood Glucose]] results in increased expression of HMOX1 protein] (PMID 34217758)
- [Blood Glucose deficiency co-treated with Oxygen deficiency] results in increased expression of HMOX1 mRNA (PMID 25322861)
- [Blood Glucose deficiency co-treated with Oxygen deficiency] results in increased expression of HMOX1 protein (PMID 25322861)
- diosmetin promotes the reaction [[Oxygen deficiency co-treated with Blood Glucose deficiency] results in increased expression of HMOX1 protein] (PMID 35191607)
- Ethanol inhibits the reaction [[[Oxygen deficiency co-treated with Blood Glucose deficiency] co-treated with [Oxygen co-treated with Blood Glucose]] results in increased expression of HMOX1 mRNA] (PMID 26747958)
